Vorinostat
Rattus norvegicus, Comparative Toxicogenomics Database, MeSH D000077337

Vorinostat results in increased expression of mRNA:
- Col4a3, Ecm1, Entpd1, Itgb4, Lama1, Mmp9, Pecam1, Sell, Syt1, Thbs2 (PMID 20060208)
- Bcl2l11 (PMID 17331788)
- Cyp1a1 (PMID 39580082)
- Slc1a2 (PMID 24469401)

Vorinostat results in decreased expression of mRNA:
- Col2a1, Col3a1, Mmp15, Mmp2, Sgce, Vcan (PMID 20060208)
- Cyp1b1 (PMID 39580082)
- Egfr (PMID 21389970)

Vorinostat results in increased expression of protein:
- Cgn, Tjp1, Tjp2 (PMID 15634758)
- Bcl2l11 (PMID 17331788)

Vorinostat results in decreased expression of protein:
- Bcl2, Bcl2l1 (PMID 18310471)
- Egfr (PMID 21389970)

Vorinostat results in increased cleavage of protein:
- Bid (PMID 18310471)

Vorinostat results in increased activity of protein:
- Cyp1a1 (PMID 39580082)

Vorinostat results in increased expression of protein modified form:
- Map1lc3b (PMID 29476062)

Interactions in context:
- [Tetrachlorodibenzodioxin co-treated with Vorinostat] results in increased expression of ALDH3A1 mRNA (PMID 39580082)
- Vorinostat analog inhibits the reaction [Isoproterenol results in increased expression of ANP mRNA] (PMID 38735590)
- Vorinostat analog inhibits the reaction [Isoproterenol results in increased expression of ANP protein] (PMID 38735590)
- [Vorinostat co-treated with MYC protein] results in increased activity of BAX protein (PMID 17331788)
- [Vorinostat co-treated with MYC protein] results in decreased expression of BCL2 mRNA (PMID 17331788)
- [Vorinostat co-treated with MYC protein] results in decreased expression of BCL2 protein (PMID 17331788)
- Vorinostat inhibits the reaction [Oxygen deficiency results in increased expression of BCL2 protein] (PMID 22711276)
- [Vorinostat co-treated with MYC protein] results in decreased expression of BCL2L1 mRNA (PMID 17331788)
- [Vorinostat co-treated with MYC protein] results in decreased expression of BCL2L1 protein (PMID 17331788)
- [Vorinostat co-treated with MYC protein] results in increased activity of CASP3 protein (PMID 17331788)
- [Vorinostat co-treated with MYC protein] results in increased cleavage of CASP9 protein (PMID 17331788)
- [Vorinostat co-treated with Oxygen deficiency] results in increased expression of CDKN1A protein (PMID 22711276)
- Vorinostat analog inhibits the reaction [Isoproterenol results in increased expression of COL1A1 mRNA] (PMID 38735590)
- Vorinostat inhibits the reaction [Sevoflurane results in decreased expression of CREB1 mRNA] (PMID 30842370)
- Vorinostat inhibits the reaction [Sevoflurane results in decreased phosphorylation of CREB1 protein] (PMID 30842370)
- Tetrachlorodibenzodioxin promotes the reaction [Vorinostat results in increased expression of CYP1A1 mRNA] (PMID 39580082)
- Vorinostat inhibits the reaction [Sevoflurane results in decreased expression of GRIN2B mRNA] (PMID 30842370)
- Vorinostat inhibits the reaction [Sevoflurane results in decreased expression of GRIN2B protein] (PMID 30842370)
- Vorinostat analog inhibits the reaction [Isoproterenol results in increased expression of HDAC1 mRNA] (PMID 38735590)
- Vorinostat analog inhibits the reaction [Isoproterenol results in increased expression of HDAC1 protein] (PMID 38735590)
- Vorinostat inhibits the reaction [Oxygen deficiency results in increased expression of HDAC1 protein] (PMID 22711276)
- Vorinostat inhibits the reaction [Sevoflurane results in increased expression of HDAC2 mRNA] (PMID 30842370)
- Vorinostat inhibits the reaction [Sevoflurane results in increased expression of HDAC2 protein] (PMID 30842370)
- Vorinostat analog inhibits the reaction [Isoproterenol results in increased expression of HDAC6 mRNA] (PMID 38735590)
- Vorinostat analog inhibits the reaction [Isoproterenol results in increased expression of HDAC6 protein] (PMID 38735590)
- Vorinostat analog inhibits the reaction [Isoproterenol results in decreased expression of HMOX1 mRNA] (PMID 38735590)
- Vorinostat analog inhibits the reaction [Isoproterenol results in increased lipidation of and results in increased localization of MAP1LC3A protein] (PMID 38735590)
- Chloroquine promotes the reaction [Vorinostat results in increased expression of MAP1LC3B protein modified form] (PMID 29476062)
- [Tetrachlorodibenzodioxin co-treated with Vorinostat] results in increased expression of PTGS2 mRNA (PMID 39580082)
- Vorinostat inhibits the reaction [Manganese results in decreased expression of SLC1A2 mRNA] (PMID 24469401)
- Vorinostat analog inhibits the reaction [Isoproterenol results in decreased expression of SOD2 protein] (PMID 38735590)
- Vorinostat analog inhibits the reaction [Isoproterenol results in increased expression of TGFB1 mRNA] (PMID 38735590)

Effects on cell and tissue processes:
- Vorinostat affects amino acid biosynthetic process, in Serum (PMID 28084089)
- [Vorinostat affects amino acid biosynthetic process] which results in increased abundance of Serine, in Serum (PMID 28084089)
- [BCL2 protein co-treated with BCL2L1 protein] inhibits the reaction [[Vorinostat co-treated with MYC protein] results in increased apoptotic process], in Fibroblasts, Cell Line (PMID 17331788)
- BCL2 protein inhibits the reaction [Vorinostat results in increased apoptotic process], in Kidney Tubules, Proximal, Cell Line (PMID 18310471)
- [Vorinostat co-treated with MYC protein] results in increased apoptotic process, in Fibroblasts, Cell Line (PMID 17331788)
- Vorinostat promotes the reaction [[Irinotecan co-treated with Fluorouracil] results in increased apoptotic process], in Hepatocytes, Cell Line, Tumor (PMID 15754201)
- Vorinostat results in increased apoptotic process, in Kidney Tubules, Proximal, Cell Line (PMID 18310471)
- Vorinostat affects arabinose metabolic process, in Serum (PMID 28084089)
- [Vorinostat affects arabinose metabolic process] which results in decreased abundance of Arabinose, in Serum (PMID 28084089)
- Vorinostat results in increased autophagy, in Chondrocytes, Cell Line, Tumor (PMID 18630516)
- Vorinostat affects carboxylic acid metabolic process, in Serum (PMID 28084089)
- [Vorinostat affects carboxylic acid metabolic process] which affects the abundance of propionic acid, in Serum (PMID 28084089)
- [Vorinostat affects carboxylic acid metabolic process] which results in increased abundance of glutaconic acid, in Serum (PMID 28084089)
- Vorinostat results in decreased cell population proliferation, in Neuroglia, Cell Line, Tumor (PMID 20060208)
- Vorinostat results in decreased cell population proliferation, in Kidney Tubules, Proximal, Epithelial Cells, Cells, Cultured (PMID 21389970)
- Vorinostat affects fatty acid metabolic process, in Serum (PMID 28084089)
- [Vorinostat affects fatty acid metabolic process] which results in decreased abundance of pentadecanoic acid, in Serum (PMID 28084089)
- [Vorinostat affects fatty acid metabolic process] which results in decreased abundance of stearic acid, in Serum (PMID 28084089)
- [Vorinostat affects fatty acid metabolic process] which results in increased abundance of Oleic Acid, in Serum (PMID 28084089)
- Vorinostat affects galactose metabolic process, in Serum (PMID 28084089)
- [Vorinostat affects galactose metabolic process] which results in decreased abundance of Galactose, in Serum (PMID 28084089)
- Vorinostat affects glycerol metabolic process, in Serum (PMID 28084089)
- [Vorinostat affects glycerol metabolic process] which results in decreased abundance of Glycerol, in Serum (PMID 28084089)
- Vorinostat results in decreased histone deacetylase activity, in Epidermis, Keratinocytes, Cells, Cultured (PMID 39580082)
- [Vorinostat co-treated with Oxygen deficiency] results in increased histone H3 acetylation, in Lung (PMID 22711276)
- [Vorinostat co-treated with Oxygen deficiency] results in increased histone H4 acetylation, in Lung (PMID 22711276)
- Vorinostat affects mannose metabolic process, in Serum (PMID 28084089)
- [Vorinostat affects mannose metabolic process] which results in decreased abundance of Mannose, in Serum (PMID 28084089)
- Vorinostat analog inhibits the reaction [Isoproterenol results in increased positive regulation of autophagosome assembly], in Heart, Heart Ventricles, Myocytes, Cardiac (PMID 38735590)
- Vorinostat results in increased positive regulation of autophagosome assembly, in Kidney Tubules, Proximal, Epithelial Cells, Cell Line (PMID 29476062)
- Vorinostat results in increased positive regulation of autophagosome maturation, in Kidney Tubules, Proximal, Epithelial Cells, Cell Line (PMID 29476062)
- Vorinostat analog inhibits the reaction [Isoproterenol results in increased positive regulation of reactive oxygen species biosynthetic process], in Heart, Heart Ventricles, Myocytes, Cardiac (PMID 38735590)
- Vorinostat inhibits the reaction [Triiodothyronine results in increased positive regulation of thyroid hormone mediated signaling pathway], in Pituitary Gland, Cell Line (PMID 30818834)
- [Vorinostat co-treated with MYC protein] results in decreased regulation of mitochondrial membrane potential, in Fibroblasts, Cell Line (PMID 17331788)
- Vorinostat affects urate metabolic process, in Serum (PMID 28084089)
- [Vorinostat affects urate metabolic process] which affects the abundance of Uric Acid, in Serum (PMID 28084089)
- Vorinostat affects urea metabolic process, in Serum (PMID 28084089)
- [Vorinostat affects urea metabolic process] which results in increased abundance of Urea, in Serum (PMID 28084089)
- Vorinostat affects valine metabolic process, in Serum (PMID 28084089)
- [Vorinostat affects valine metabolic process] which results in decreased abundance of Valine, in Serum (PMID 28084089)
